MNXR204112: reaction in the MetaNetX namespace

Reaction: acetyl-CoA (MNXM1104266) + L-leucine (MNXM1106761) = N-acetyl-leucine (MNXM1369366) + CoA (MNXM727276)
Mass and charge balanced.

The same reaction in each source database:
- VMH ACLEUm: Acetyl-CoA + L-leucine => h + Coenzyme A + N-Acetylleucine
